Ortholog: exopolysaccharide biosynthesis galactosyltransferase PssJ
KEGG ortholog K25911
Symbol: pssJ

## Pathways
Exopolysaccharide biosynthesis (map00543)
